Pathway figure: Gliadin Peptide P31-43 Localises to Endocytic Vesicles and Interferes with Their Maturation
Paper: Gliadin Peptide P31-43 Localises to Endocytic Vesicles and Interferes with Their Maturation. Maria Vittoria Barone, et al. PLoS One. 2010;5(8):e12246. PMC2923621, F9

Caption: Endocytosis has many effects on signalling: in fact, signalling pathways and endocytic pathways are regulated in a reciprocal manner. It is now widely accepted that the “Endocytic Matrix” is a master organiser of signalling, governing the resolution of signals in space and time. Consequently endocytosis affects several cell functions that range from proliferation to cell motility . Growing evidences [22, 33, 34 and the present paper], point to an effect of certain gliadin peptides (i.e. P31-43) on the endocytic compartment. By interfering with Hrs localisation to the endocytic membranes, P31-43 induces two important effects: a) it delays endocytic maturation, and b) it alters the recycling pathway. By delaying the maturation of endocytic vesicles P31-43 reduces EGFR and other RTK degradation and prolongs their activation which in turn results in increased proliferation, actin modification and other biological effects. The alteration of the recycling pathway is able to direct more transferrin receptor and likely other recycling receptors such as IL15 to the membranes.
